Organism: Tolypocladium album (Soil fungus) (Chaunopycnis alba)

Member: Terpene cyclase terB, gene terB, UniProt M1VJS5, EC 4.2.3.-
  Location: Membrane; Multi-pass membrane protein
  Function: Terpene cyclase; part of the gene cluster that mediates the biosynthesis of terpendoles, indole-diterpene (IDT) mycotoxins including terpendole I, terpendole K, terpendole C, as well as the kinesin Eg5 inhibitor terpendole E (PubMed:23261604). Within the pathway, terB catalyzes the cyclization of 13,14-epoxy-3-GGI to produce the emindole SB intermediate (By similarity). Terpendoles biosynthesis begins with the synthesis of geranylgeranyl diphosphate (GGPP) by a yet unidentified GGPP synthase. Condensation of indole-3-glycerol phosphate with GGPP by the prenyltransferase terC then forms 3-geranylgeranylindole (3-GGI). The FAD-dependent monooxygenase terM performs epoxidation of 3-GGI to yield 13,14-epoxy-3-GGI. The terpene cyclase terB then produces emindole SB via cyclization of 13,14-epoxy-3-GGI which is further epoxidated by terM to yield 30,40-epoxyemindole SB. The terpene cyclase terS then catalyzes tetrahydropyran (THP) ring formation to form paspaline. The cytochrome monooxygenase terQ hydroxylates paspaline at C-11 to yield terpendole E. The cytochrome monooxygenase terP converts terpendole E to 13-desoxyterpendole I, and terQ converts 13-desoxyterpendole I into terpendole I. TerF and terK are candidate enzymes for the conversion of terpendole I to 30-prenylterpendole I (terpendole J), and for the conversion of terpendole J to terpendole C, respectively. Terpendole C is further converted to terpendole K (Probable).
  Evidence for the pathway: experimental (PMID:23261604)
Member: Prenyltransferase terC, gene terC, UniProt M1UZ07, EC 2.5.1.-
  Cofactors: Mg(2+)
  Function: Prenyltransferase; part of the gene cluster that mediates the biosynthesis of terpendoles, indole-diterpene (IDT) mycotoxins including terpendole I, terpendole K, terpendole C, as well as the kinesin Eg5 inhibitor terpendole E (PubMed:23261604). Within the pathway, terC is responsible of the condensation of indole-3-glycerol phosphate with geranylgeranyl diphosphate (GGPP) to produce 3-geranylgeranylindole (3-GGI) (By similarity). Terpendoles biosynthesis begins with the synthesis of geranylgeranyl diphosphate (GGPP) by a yet unidentified GGPP synthase. Condensation of indole-3-glycerol phosphate with GGPP by the prenyltransferase terC then forms 3-geranylgeranylindole (3-GGI). The FAD-dependent monooxygenase terM performs epoxidation of 3-GGI to yield 13,14-epoxy-3-GGI. The terpene cyclase terB then produces emindole SB via cyclization of 13,14-epoxy-3-GGI which is further epoxidated by terM to yield 30,40-epoxyemindole SB. The terpene cyclase terS then catalyzes tetrahydropyran (THP) ring formation to form paspaline. The cytochrome monooxygenase terQ hydroxylates paspaline at C-11 to yield terpendole E. The cytochrome monooxygenase terP converts terpendole E to 13-desoxyterpendole I, and terQ converts 13-desoxyterpendole I into terpendole I. TerF and terK are candidate enzymes for the conversion of terpendole I to 30-prenylterpendole I (terpendole J), and for the conversion of terpendole J to terpendole C, respectively. Terpendole C is further converted to terpendole K (Probable).
  Evidence for the pathway: experimental (PMID:23261604)
Member: Indole diterpene prenyltransferase terF, gene terF, UniProt M1UZ09, EC 2.5.1.-
  Function: Indole diterpene prenyltransferase; part of the gene cluster that mediates the biosynthesis of terpendoles, indole-diterpene (IDT) mycotoxins including terpendole I, terpendole K, terpendole C, as well as the kinesin Eg5 inhibitor terpendole E (PubMed:23261604). Within the pathway, terF has been proposed to catalyze the prenylation of terpendole I to 30-prenylterpendole I (also known as terpendole J) (Probable). Terpendoles biosynthesis begins with the synthesis of geranylgeranyl diphosphate (GGPP) by a yet unidentified GGPP synthase. Condensation of indole-3-glycerol phosphate with GGPP by the prenyltransferase terC then forms 3-geranylgeranylindole (3-GGI). The FAD-dependent monooxygenase terM performs epoxidation of 3-GGI to yield 13,14-epoxy-3-GGI. The terpene cyclase terB then produces emindole SB via cyclization of 13,14-epoxy-3-GGI which is further epoxidated by terM to yield 30,40-epoxyemindole SB. The terpene cyclase terS then catalyzes tetrahydropyran (THP) ring formation to form paspaline. The cytochrome monooxygenase terQ hydroxylates paspaline at C-11 to yield terpendole E. The cytochrome monooxygenase terP converts terpendole E to 13-desoxyterpendole I, and terQ converts 13-desoxyterpendole I into terpendole I. TerF and terK are candidate enzymes for the conversion of terpendole I to 30-prenylterpendole I (terpendole J), and for the conversion of terpendole J to terpendole C, respectively. Terpendole C is further converted to terpendole K (Probable).
  Evidence for the pathway: experimental (PMID:23261604)
Member: Cytochrome P450 monooxygeanse terK, gene terK, UniProt M1V8J8, EC 1.-.-.-
  Cofactors: heme
  Location: Membrane; Single-pass membrane protein
  Function: Cytochrome P450 monooxygeanse; part of the gene cluster that mediates the biosynthesis of terpendoles, indole-diterpene (IDT) mycotoxins including terpendole I, terpendole K, terpendole C, as well as the kinesin Eg5 inhibitor terpendole E (PubMed:23261604). Within the pathway, terK has been proposed to catalyze the conversion of terpendole J to terpendole C (Probable). Terpendoles biosynthesis begins with the synthesis of geranylgeranyl diphosphate (GGPP) by a yet unidentified GGPP synthase. Condensation of indole-3-glycerol phosphate with GGPP by the prenyltransferase terC then forms 3-geranylgeranylindole (3-GGI). The FAD-dependent monooxygenase terM performs epoxidation of 3-GGI to yield 13,14-epoxy-3-GGI. The terpene cyclase terB then produces emindole SB via cyclization of 13,14-epoxy-3-GGI which is further epoxidated by terM to yield 30,40-epoxyemindole SB. The terpene cyclase terS then catalyzes tetrahydropyran (THP) ring formation to form paspaline. The cytochrome monooxygenase terQ hydroxylates paspaline at C-11 to yield terpendole E. The cytochrome monooxygenase terP converts terpendole E to 13-desoxyterpendole I, and terQ converts 13-desoxyterpendole I into terpendole I. TerF and terK are candidate enzymes for the conversion of terpendole I to 30-prenylterpendole I (terpendole J), and for the conversion of terpendole J to terpendole C, respectively. Terpendole C is further converted to terpendole K (Probable).
  Evidence for the pathway: experimental (PMID:23261604)
Member: FAD-dependent monooxygeanse terM, gene terM, UniProt M1VE36, EC 1.-.-.-
  Cofactors: FAD
  Location: Membrane; Single-pass membrane protein
  Function: FAD-dependent monooxygeanse; part of the gene cluster that mediates the biosynthesis of terpendoles, indole-diterpene (IDT) mycotoxins including terpendole I, terpendole K, terpendole C, as well as the kinesin Eg5 inhibitor terpendole E (PubMed:23261604). Within the pathway, terM catalyzes two epodixation steps, the first one converting 3-geranylgeranylindole (3-GGI) into 13,14-epoxy-3-GGI and the second one converting emindole SB into 30,40-epoxyemindole SB (By similarity). Terpendoles biosynthesis begins with the synthesis of geranylgeranyl diphosphate (GGPP) by a yet unidentified GGPP synthase. Condensation of indole-3-glycerol phosphate with GGPP by the prenyltransferase terC then forms 3-geranylgeranylindole (3-GGI). The FAD-dependent monooxygenase terM performs epoxidation of 3-GGI to yield 13,14-epoxy-3-GGI. The terpene cyclase terB then produces emindole SB via cyclization of 13,14-epoxy-3-GGI which is further epoxidated by terM to yield 30,40-epoxyemindole SB. The terpene cyclase terS then catalyzes tetrahydropyran (THP) ring formation to form paspaline. The cytochrome monooxygenase terQ hydroxylates paspaline at C-11 to yield terpendole E. The cytochrome monooxygenase terP converts terpendole E to 13-desoxyterpendole I, and terQ converts 13-desoxyterpendole I into terpendole I. TerF and terK are candidate enzymes for the conversion of terpendole I to 30-prenylterpendole I (terpendole J), and for the conversion of terpendole J to terpendole C, respectively. Terpendole C is further converted to terpendole K (Probable).
  Evidence for the pathway: experimental (PMID:23261604)
Member: Cytochrome P450 monooxygeanse terP, gene terP, UniProt M1V8K0, EC 1.-.-.-
  Cofactors: heme
  Location: Membrane; Single-pass membrane protein
  Function: Cytochrome P450 monooxygeanse; part of the gene cluster that mediates the biosynthesis of terpendoles, indole-diterpene (IDT) mycotoxins including terpendole I, terpendole K, terpendole C, as well as the kinesin Eg5 inhibitor terpendole E (PubMed:23261604). TerP has dual activity and is able to convert terpendole E to 13-desoxyterpendole I and paspaline to 13-desoxypaxilline (PubMed:23261604). Terpendoles biosynthesis begins with the synthesis of geranylgeranyl diphosphate (GGPP) by a yet unidentified GGPP synthase. Condensation of indole-3-glycerol phosphate with GGPP by the prenyltransferase terC then forms 3-geranylgeranylindole (3-GGI). The FAD-dependent monooxygenase terM performs epoxidation of 3-GGI to yield 13,14-epoxy-3-GGI. The terpene cyclase terB then produces emindole SB via cyclization of 13,14-epoxy-3-GGI which is further epoxidated by terM to yield 30,40-epoxyemindole SB. The terpene cyclase terS then catalyzes tetrahydropyran (THP) ring formation to form paspaline. The cytochrome monooxygenase terQ hydroxylates paspaline at C-11 to yield terpendole E. The cytochrome monooxygenase terP converts terpendole E to 13-desoxyterpendole I, and terQ converts 13-desoxyterpendole I into terpendole I. TerF and terK are candidate enzymes for the conversion of terpendole I to 30-prenylterpendole I (terpendole J), and for the conversion of terpendole J to terpendole C, respectively. Terpendole C is further converted to terpendole K (Probable).
  Evidence for the pathway: experimental (PMID:23261604)
Member: Cytochrome P450 monooxygeanse terQ, gene terQ, UniProt M1VNH2, EC 1.-.-.-
  Cofactors: heme
  Location: Membrane; Single-pass membrane protein
  Function: Cytochrome P450 monooxygeanse; part of the gene cluster that mediates the biosynthesis of terpendoles, indole-diterpene (IDT) mycotoxins including terpendole I, terpendole K, terpendole C, as well as the kinesin Eg5 inhibitor terpendole E (PubMed:23261604). TerQ is a C11-hydroxylating enzyme that converts paspaline into terpendole E (PubMed:23261604). Is also able to hydroxylate 13-desoxyterpendole I at C-13 to produce terpendole I (PubMed:23261604). Terpendoles biosynthesis begins with the synthesis of geranylgeranyl diphosphate (GGPP) by a yet unidentified GGPP synthase. Condensation of indole-3-glycerol phosphate with GGPP by the prenyltransferase terC then forms 3-geranylgeranylindole (3-GGI). The FAD-dependent monooxygenase terM performs epoxidation of 3-GGI to yield 13,14-epoxy-3-GGI. The terpene cyclase terB then produces emindole SB via cyclization of 13,14-epoxy-3-GGI which is further epoxidated by terM to yield 30,40-epoxyemindole SB. The terpene cyclase terS then catalyzes tetrahydropyran (THP) ring formation to form paspaline. The cytochrome monooxygenase terQ hydroxylates paspaline at C-11 to yield terpendole E. The cytochrome monooxygenase terP converts terpendole E to 13-desoxyterpendole I, and terQ converts 13-desoxyterpendole I into terpendole I. TerF and terK are candidate enzymes for the conversion of terpendole I to 30-prenylterpendole I (terpendole J), and for the conversion of terpendole J to terpendole C, respectively. Terpendole C is further converted to terpendole K (Probable).
  Evidence for the pathway: experimental (PMID:23261604)
Member: Terpene cyclase terS, gene terS, UniProt P9WEE6, EC 5.4.99.-
  Location: Membrane; Multi-pass membrane protein
  Function: Terpene cyclase; part of the gene cluster that mediates the biosynthesis of terpendoles, indole-diterpene (IDT) mycotoxins including terpendole I, terpendole K, terpendole C, as well as the kinesin Eg5 inhibitor terpendole E (PubMed:40308950). Within the pathway, terS catalyzes tetrahydropyran (THP) ring formation and converts the 30,40-epoxyemindole SB intermediate into paspaline (PubMed:40308950). Terpendoles biosynthesis begins with the synthesis of geranylgeranyl diphosphate (GGPP) by a yet unidentified GGPP synthase. Condensation of indole-3-glycerol phosphate with GGPP by the prenyltransferase terC then forms 3-geranylgeranylindole (3-GGI). The FAD-dependent monooxygenase terM performs epoxidation of 3-GGI to yield 13,14-epoxy-3-GGI. The terpene cyclase terB then produces emindole SB via cyclization of 13,14-epoxy-3-GGI which is further epoxidated by terM to yield 30,40-epoxyemindole SB. The terpene cyclase terS then catalyzes tetrahydropyran (THP) ring formation to form paspaline. The cytochrome monooxygenase terQ hydroxylates paspaline at C-11 to yield terpendole E. The cytochrome monooxygenase terP converts terpendole E to 13-desoxyterpendole I, and terQ converts 13-desoxyterpendole I into terpendole I. TerF and terK are candidate enzymes for the conversion of terpendole I to 30-prenylterpendole I (terpendole J), and for the conversion of terpendole J to terpendole C, respectively. Terpendole C is further converted to terpendole K (Probable).
  Evidence for the pathway: experimental (PMID:40308950)

Pathway: Mycotoxin biosynthesis in Tolypocladium album (Soil fungus) (Chaunopycnis alba).
